The promotion of EMT by XBP1
Developments in the connection between epithelial-mesenchymal transition and endoplasmic reticulum stress (Review). Hongyu Chai, et al. Int J Mol Med. 2025 Jul;56(1). PMC12081031, F3

Schematic of the promotion of EMT by XBP1. The IRE1-XBP1 signalling pathway is key in regulating EMT. This pathway can directly (e.g., binding to the promoters of EMT transcription factors) or indirectly (e.g., activating downstream signalling pathways such as TGF-β/Smad2/3, NF-κB or c-Src (a 60 kDa nonreceptor tyrosine kinase encoded by the SRC gene) regulate the expression of EMT-associated transcription factors, which can promote the EMT process, and enhance the migration and invasive ability of cells. Notably, indirect regulatory pathways (e.g., TGF-β/Smad and NF-κB, etc.) dominate the process. IRE1α, inositol requiring enzyme 1α; ER, endoplasmic reticulum; EMT, epithelial-mesenchymal transition; BiP, binding immunoglobulin protein; XBP1, x-box-binding protein 1; SNAL1, snail family transcriptional repressor 1; ZEB1, zinc finger E-box-binding homeobox 1; TWIST, the transcription factor twist; TGF-β, transforming growth factor β; smad, small mother against decapentaplegic; NF-κB, nuclear factor κB; C-Src, Src kinase; TUDCA, tauroursodeoxycholic acid; PP2, Phloem protein 2

Possible Homo sapiens genes, matched automatically to the figure's text: XBP1, ZEB1, ZEB2
